Regulon: L13_leader regulon
Species: Staphylococcus capitis SK14
Database: RegPrecise 3
Biological process: Ribosome biogenesis
Regulator family: RF00555
Regulog: L13_leader - Staphylococcaceae
Regulator type: RNA regulatory element
Size: 2 genes in 1 operons
Method: comparative genomics reconstruction; positions are relative to the first gene's start codon

Regulated operons:
Operon rplM-rpsI
  Element: GTTTTATATCACCCC... at -211 (score 55)
  rplM (STACA0001_1277): LSU ribosomal protein L13p (L13Ae)
  rpsI (STACA0001_1278): SSU ribosomal protein S9p (S16e)
